TUFM (Homo sapiens): relations recorded in PhosphoSitePlus

TUFM has its phosphorylation controlled by PINK1 [PMID 33113344].